Chondroitin sulfate biosynthesis in Ciona savignyi (Pacific transparent sea squirt)

Class: Glycan metabolism

Member: Xylosyltransferase, gene xt, UniProt Q5QQ54, EC 2.4.2.26
  L-seryl-[protein] + UDP-alpha-D-xylose = 3-O-(beta-D-xylosyl)-L-seryl-[protein] + UDP + H(+) [RHEA:50192]
  Cofactors: a divalent metal cation
  Location: Endoplasmic reticulum membrane; Single-pass type II membrane protein. Golgi apparatus membrane; Single-pass type II membrane protein
  Function: Catalyzes the first step in biosynthesis of glycosaminoglycan. Transfers D-xylose from UDP-D-xylose to specific serine residues of the core protein. Initial enzyme in the biosynthesis of chondroitin sulfate and dermatan sulfate proteoglycans in fibroblasts and chondrocytes.
